Ethylmercuric Chloride
Mus musculus, Comparative Toxicogenomics Database, MeSH D005034

Ethylmercuric Chloride results in increased expression of mRNA:
- Mt1 (PMID 19386279)
